MNXR113705: 3-geranylgeranylindole,NADPH:oxygen oxidoreductase (10,11-epoxidizing)

Reaction: 3-geranylgeranylindole + H(+) + O2 + NADPH = 10,11-epoxy-3-geranylgeranylindole + NADP(+) + H2O
Mass and charge balanced.
Compounds:
- 3-geranylgeranylindole (MNXM1100313; chebi:144391), C28H39N, charge 0, SMILES CC(C)=CCC/C(C)=C/CC/C(C)=C/CC/C(C)=C/CC1=CNC2=C1C=CC=C2
- H(+) (MNXM1; mnx:PROTON), H, charge 1, SMILES [H+]
- O2 (MNXM735438; chebi:15379), O2, charge 0, SMILES O=O
- NADPH (MNXM738702; chebi:57783), C21H26N7O17P3, charge -4, SMILES NC(=O)C1=CN([C@@H]2O[C@H](COP(=O)([O-])OP(=O)([O-])OC[C@H]3O[C@@H](N4C=NC5=C4N=CN=C5N)[C@H](OP(=O)([O-])[O-])[C@@H]3O)[C@@H](O)[C@H]2O)C=CC1
- 10,11-epoxy-3-geranylgeranylindole (MNXM1100314; chebi:190258), C28H39NO, charge 0, SMILES CC(C)=CCC[C@]1(C)O[C@H]1CC/C(C)=C/CC/C(C)=C/CC1=CNC2=C1C=CC=C2
- NADP(+) (MNXM5; chebi:58349), C21H25N7O17P3, charge -3, SMILES NC(=O)C1=CC=C[N+]([C@@H]2O[C@H](COP(=O)([O-])OP(=O)([O-])OC[C@H]3O[C@@H](N4C=NC5=C4N=CN=C5N)[C@H](OP(=O)([O-])[O-])[C@@H]3O)[C@@H](O)[C@H]2O)=C1
- H2O (WATER; mnx:WATER), H2O, charge 0, SMILES [H]O[H]
EC numbers: 1.14.13; 1.14.13.-

The same reaction in each source database:
- KEGG R10350 (3-geranylgeranylindole,NADPH:oxygen oxidoreductase (10,11-epoxidizing)): 3-Geranylgeranylindole + Oxygen + NADPH + H+ <=> 10,11-Epoxy-3-geranylgeranylindole + NADP+ + H2O
- MetaCyc RXN-15495: 3-geranylgeranylindole + dioxygen + NADPH + H+ => 10,11-epoxy-3-geranylgeranylindole + NADP+ + H2O
- ModelSEED rxn40173 (3-geranylgeranylindole,NADPH:oxygen oxidoreductase (10,11-epoxidizing)): NADPH + O2 + H+ + 3-Geranylgeranylindole = H2O + NADP + 10,11-Epoxy-3-geranylgeranylindole
